# BGLF4+UBC
Organism: Homo sapiens
Identifier: complex of P0CG48_P13288

Regulation collected from pathway and interaction resources:
- ADRM1+PSMA1+PSMA2+PSMA3+PSMA4+PSMA5+PSMA6+PSMA7+PSMB1+PSMB2+PSMB3+PSMB4+PSMB5+PSMB6+PSMB7+PSMC1+PSMC2+PSMC3+PSMC4+PSMC5+PSMC6+PSMD1+PSMD11+PSMD12+PSMD13+PSMD14+PSMD2+PSMD3+PSMD4+PSMD6+PSMD7+PSMD8+SEM1 complex inhibits BGLF4+UBC [SIGNOR; PMID 15571818]